# 2-(alpha-Hydroxypropyl)thiamine diphosphate + Enzyme N6-(lipoyl)lysine <=> Enzyme N6-(S-propyldihydrolipoyl)lysine + Thiamin diphosphate
KEGG reaction R10997

[Equation]
2-(alpha-Hydroxypropyl)thiamine diphosphate + Enzyme N6-(lipoyl)lysine <=> Enzyme N6-(S-propyldihydrolipoyl)lysine + Thiamin diphosphate

[Compounds]
Thiamin diphosphate (C00068, C12H19N4O7P2S)
Enzyme N6-(lipoyl)lysine (C15972, C8H14NOS2R)
2-(alpha-Hydroxypropyl)thiamine diphosphate (C21017, C15H25N4O8P2S)
Enzyme N6-(S-propyldihydrolipoyl)lysine (C21018, C11H20NO2S2R)

[Substrate-product pairs]
Thiamin diphosphate / 2-(alpha-Hydroxypropyl)thiamine diphosphate (RC00027)
Enzyme N6-(lipoyl)lysine / Enzyme N6-(S-propyldihydrolipoyl)lysine (RC00627)
2-(alpha-Hydroxypropyl)thiamine diphosphate / Enzyme N6-(S-propyldihydrolipoyl)lysine (RC02883)

[Pathways]
Propanoate metabolism (map00640)
Metabolic pathways (map01100)

[Enzymes]
3-methyl-2-oxobutanoate dehydrogenase (2-methylpropanoyl-transferring) (EC 1.2.4.4)

[Orthologs]
2-oxoisovalerate dehydrogenase E1 component subunit alpha (BCKDHA, bkdA1, K00166): human BCKDHA; Arabidopsis AT1G21400, AT5G09300, AT5G34780
2-oxoisovalerate dehydrogenase E1 component subunit beta (BCKDHB, bkdA2, K00167): human BCKDHB; Arabidopsis BCDH_BETA1, DIN4
2-oxoisovalerate dehydrogenase E1 component (bkdA, K11381)

[Comment]
Oxo-acid dehydrogenase complexes, following after R10996
